Reaction: phosphatidylethanolamine dihexadec-9enoyl (MNXM1945) + alpha-Kdo-(2->4)-alpha-Kdo-(2->6)-lipid A (E. coli) (MNXM730505) = 1,2-Diacyl-sn-glycerol (dihexadec-9-enoyl, n-C16:1) (MNXM3774) + 7-O-[2-aminoethoxy(hydroxy)phosphoryl]-alpha-D-Kdo-(2->4)-alpha-D-Kdo-(2->6)-lipid A (MNXM731247)
Not balanced or not checked.
Compounds:
- phosphatidylethanolamine dihexadec-9enoyl (MNXM1945; seedM:cpd15532)
- alpha-Kdo-(2->4)-alpha-Kdo-(2->6)-lipid A (E. coli) (MNXM730505; chebi:58540), C110H196N2O39P2, charge -6, SMILES CCCCCCCCCCCCCC(=O)O[C@H](CCCCCCCCCCC)CC(=O)O[C@@H]1[C@@H](NC(=O)C[C@@H](CCCCCCCCCCC)OC(=O)CCCCCCCCCCC)[C@H](OC[C@H]2O[C@H](OP(=O)([O-])[O-])[C@H](NC(=O)C[C@H](O)CCCCCCCCCCC)[C@@H](OC(=O)C[C@H](O)CCCCCCCCCCC)[C@@H]2O)O[C@H](CO[C@]2(C(=O)[O-])C[C@@H](O[C@]3(C(=O)[O-])C[C@@H](O)[C@@H](O)[C@@H]([C@H](O)CO)O3)[C@@H](O)[C@@H]([C@H](O)CO)O2)[C@H]1OP(=O)([O-])[O-]
- 1,2-Diacyl-sn-glycerol (dihexadec-9-enoyl, n-C16:1) (MNXM3774; biggM:12dgr161), C35H64O5, charge 0, SMILES CCCCCCC=CCCCCCCCC(=O)OCC(CO)OC(=O)CCCCCCCC=CCCCCCC
- 7-O-[2-aminoethoxy(hydroxy)phosphoryl]-alpha-D-Kdo-(2->4)-alpha-D-Kdo-(2->6)-lipid A (MNXM731247; metacycM:CPD-11653), C112H202N3O42P3, charge -6, SMILES CCCCCCCCCCCCCC(=O)O[C@H](CCCCCCCCCCC)CC(=O)O[C@@H]1[C@@H](NC(=O)C[C@@H](CCCCCCCCCCC)OC(=O)CCCCCCCCCCC)[C@H](OC[C@H]2O[C@H](OP(=O)([O-])[O-])[C@H](NC(=O)C[C@H](O)CCCCCCCCCCC)[C@@H](OC(=O)C[C@H](O)CCCCCCCCCCC)[C@@H]2O)O[C@H](CO[C@@]2(C(=O)[O-])C[C@@H](O[C@]3(C(=O)[O-])C[C@@H](O)[C@@H](O)[C@@H]([C@@H](CO)OP(=O)([O-])OCC[NH3+])O3)[C@@H](O)[C@@H]([C@H](O)CO)O2)[C@H]1OP(=O)([O-])[O-]

The same reaction in each source database:
- ModelSEED: kdo2-lipid a + phosphatidylethanolamine dihexadec-9enoyl = 1,2-Diacyl-sn-glycerol dihexadec-9-enoyl + phosphoethanolamine KDO(2)-lipid (A)

Names: phosphoethanolamine transferase (c-C16:1); PETNT161pp

Source identifiers: ModelSEED rxn09082
MetaNetX MNXR135923
